# Delta-1-pyrroline-5-carboxylate dehydrogenase, mitochondrial (ALDH4A1, UniProt P30038)

Organism: Homo sapiens
EC: 1.2.1.88
Copies in the complex: 2

## Function
Irreversible conversion of delta-1-pyrroline-5-carboxylate (P5C), derived either from proline or ornithine, to glutamate. This is a necessary step in the pathway interconnecting the urea and tricarboxylic acid cycles. The preferred substrate is glutamic gamma-semialdehyde, other substrates include succinic, glutaric and adipic semialdehydes.

## Reactions catalysed
1-Pyrroline-5-carboxylic acid + NAD + 2 Water <=> L-Glutamic acid + NADH
L-Glutamic γ-semialdehyde + NAD + Water => L-Glutamic acid + NADH + Hydrogen Ion
Pyrroline hydroxycarboxylic acid + NAD + Water => 4-Hydroxy-L-glutamic acid + NADPH
4-Hydroxy-L-glutamic acid + NAD + Water => L-4-Hydroxyglutamate semialdehyde + NADPH
L-Glutamic acid + NADH => 1-Pyrroline-5-carboxylic acid + NAD + Water